A KEGG ortholog group

## Pathways
Ribosome (map03010)
Coronavirus disease - COVID-19 (map05171)

## Diseases
Diamond-Blackfan anemia (H00237)

## Functional classification
KEGG Orthology (KO) > Brite Hierarchies > Protein families: genetic information processing > Ribosome
Ribosome > Ribosomal proteins > Eukaryotes > Small subunit
Ribosome > Ribosomal proteins > Archaea > Small subunit
Ribosomal proteins [br01610.html] > Ribosomal proteins in prokaryotes and eukaryotes

The ortholog described above: small subunit ribosomal protein S19e
KEGG ortholog K02966
Symbol: RP-S19e, RPS19

## Genes in model organisms
Homo sapiens (human): RPS19
Mus musculus (house mouse): Rps19
Drosophila melanogaster (fruit fly): RpS19a, RpS19b
Caenorhabditis elegans (nematode): rps-19
Saccharomyces cerevisiae (budding yeast): RPS19B, RPS19A
Arabidopsis thaliana (thale cress): AT3G02080, AT5G15520, AT5G61170
Rattus norvegicus (rat): Rps19l3, Rps19l4, Rps19
Danio rerio (zebrafish): rps19
Schizosaccharomyces pombe (fission yeast): rps1901, rps1902
Oryza sativa japonica (Japanese rice): 4333148, 4333150

## Cross-references
COG: COG2238
GO: 0022627

## References
Flygare J et al. Human RPS19, the gene mutated in Diamond-Blackfan anemia, encodes a ribosomal protein required for the maturation of 40S ribosomal subunits. Blood 109:980-6 (2007) doi:10.1182/blood-2006-07-038232
Leger-Silvestre I et al. Specific Role for Yeast Homologs of the Diamond Blackfan Anemia-associated Rps19 Protein in Ribosome Synthesis. J Biol Chem 280:38177-85 (2005) doi:10.1074/jbc.M506916200
